Reaction catalysed:
- (4R,5S)-dethiobiotin + (sulfur carrier)-SH + 2 reduced [2Fe-2S]-[ferredoxin] + 2 S-adenosyl-L-methionine = (sulfur carrier)-H + biotin + 2 5'-deoxyadenosine + 2 L-methionine + 2 oxidized [2Fe-2S]-[ferredoxin]
Rhea reactions: (4R,5S)-dethiobiotin + (sulfur carrier)-SH + 2 reduced [2Fe-2S]-[ferredoxin] + 2 S-adenosyl-L-methionine = (sulfur carrier)-H + biotin + 2 5'-deoxyadenosine + 2 L-methionine + 2 oxidized [2Fe-2S]-[ferredoxin] (RHEA:22060)
Cofactors recorded on its proteins: [4Fe-4S] cluster (593), [2Fe-2S] cluster (593), pyridoxal 5'-phosphate (5)
Pathways recorded on its proteins:
- Cofactor biosynthesis; biotin biosynthesis; biotin from 7,8-diaminononanoate (593)
- Cofactor biosynthesis; biotin biosynthesis; 7,8-diaminononanoate from 8-amino-7-oxononanoate (SAM route) (5)

- Legionella pneumophila (strain Lens): bioB (Q5WW97)
- Legionella pneumophila (strain Paris): bioB (Q5X592)
- Legionella pneumophila subsp. pneumophila (strain Philadelphia 1 / ATCC 33152 / DSM 7513): bioB (Q5ZVG8)
- Leptospira biflexa serovar Patoc (strain Patoc 1 / ATCC 23582 / Paris): bioB (B0SLQ3)
- Leptospira biflexa serovar Patoc (strain Patoc 1 / Ames): bioB (B0SDC5)
- Leptospira borgpetersenii serovar Hardjo-bovis (strain JB197): bioB (Q04RS9)
- Leptospira borgpetersenii serovar Hardjo-bovis (strain L550): bioB (Q051U2)
- Leptospira interrogans serogroup Icterohaemorrhagiae serovar Lai (strain 56601): bioB (Q8F498)
- Leptospira interrogans serogroup Icterohaemorrhagiae serovar copenhageni (strain Fiocruz L1-130): bioB (Q72RG8)
- Leptothrix cholodnii (strain ATCC 51168 / LMG 8142 / SP-6) (Leptothrix discophora (strain SP-6)): bioB (B1Y502)
- Lysinibacillus sphaericus (Bacillus sphaericus): bioB (P19206)
- Lysinibacillus sphaericus (strain C3-41): bioB (B1HRT3)
- Macrococcoides caseolyticum (strain JCSC5402) (Macrococcus caseolyticus): bioB (B9EA22)
- Magnetococcus marinus (strain ATCC BAA-1437 / JCM 17883 / MC-1): bioB (A0L3M0)
- Mannheimia succiniciproducens (strain KCTC 0769BP / MBEL55E): bioB (Q65SD0)
- Maricaulis maris (strain MCS10) (Caulobacter maris): bioB (Q0ATN3)
- Maridesulfovibrio salexigens (strain ATCC 14822 / DSM 2638 / NCIMB 8403 / VKM B-1763) (Desulfovibrio salexigens): bioB (C6C0T2)
- Marinobacter nauticus (strain ATCC 700491 / DSM 11845 / VT8) (Marinobacter aquaeolei): bioB (A1U4B2)
- Marinomonas sp. (strain MWYL1): bioB (A6W0Y1)
- Methanocaldococcus jannaschii (strain ATCC 43067 / DSM 2661 / JAL-1 / JCM 10045 / NBRC 100440) (Methanococcus jannaschii): bioB (Q58692)
- Methanococcus aeolicus (strain ATCC BAA-1280 / DSM 17508 / OCM 812 / Nankai-3): bioB (A6UTF3)
- Methanococcus maripaludis (strain C5 / ATCC BAA-1333): bioB (A4FWU0)
- Methanococcus maripaludis (strain C6 / ATCC BAA-1332): bioB (A9AA75)
- Methanococcus maripaludis (strain C7 / ATCC BAA-1331): bioB (A6VGH7)
- Methanococcus maripaludis (strain DSM 14266 / JCM 13030 / NBRC 101832 / S2 / LL): bioB (Q6LXV8)
- Methanococcus vannielii (strain ATCC 35089 / DSM 1224 / JCM 13029 / OCM 148 / SB): bioB (A6UPN7)
- Methylacidiphilum infernorum (isolate V4) (Methylokorus infernorum (strain V4)): bioB (B3DV36)
- Methylibium petroleiphilum (strain ATCC BAA-1232 / LMG 22953 / PM1): bioB (A2SGQ6)
- Methylobacillus flagellatus (strain ATCC 51484 / DSM 6875 / VKM B-1610 / KT): bioB (Q1GZA6)
- Methylobacillus sp. (strain KT1): bioB (P94966)
- Methylobacterium nodulans (strain LMG 21967 / CNCM I-2342 / ORS 2060): bioB (B8IU36)
- Methylobacterium radiotolerans (strain ATCC 27329 / DSM 1819 / JCM 2831 / NBRC 15690 / NCIMB 10815 / 0-1): bioB (B1LV19)
- Methylobacterium sp. (strain 4-46): bioB (B0U811)
- Methylocella silvestris (strain DSM 15510 / CIP 108128 / LMG 27833 / NCIMB 13906 / BL2): bioB (B8EMZ5)
- Methylococcus capsulatus (strain ATCC 33009 / NCIMB 11132 / Bath): bioB (Q609V2)
- Methylorubrum extorquens (strain CM4 / NCIMB 13688) (Methylobacterium extorquens): bioB (B7KN34)
- Methylorubrum extorquens (strain PA1) (Methylobacterium extorquens): bioB (A9W8M8)
- Methylorubrum populi (strain ATCC BAA-705 / NCIMB 13946 / BJ001) (Methylobacterium populi): bioB (B1ZFX7)
- Microcystis aeruginosa (strain NIES-843 / IAM M-2473): bioB (B0JFP4)
- Mycobacterium avium (strain 104): bioB (A0QHJ1)
- Mycobacterium bovis (strain ATCC BAA-935 / AF2122/97): bioB (P0A507)
- Mycobacterium bovis (strain BCG / Pasteur 1173P2): bioB (A1KJ05)
- Mycobacterium leprae (strain Br4923): bioB (B8ZR86)
- Mycobacterium leprae (strain TN): bioB (P46715)
- Mycobacterium marinum (strain ATCC BAA-535 / M): bioB (B2HQ93)
- Mycobacterium sp. (strain JLS): bioB (A3Q142)
- Mycobacterium sp. (strain KMS): bioB (A1UHL9)
- Mycobacterium sp. (strain MCS): bioB (Q1B7F4)
- Mycobacterium tuberculosis (strain ATCC 25177 / H37Ra): bioB (A5U2U5)
- Mycobacterium tuberculosis (strain ATCC 25618 / H37Rv): bioB (P9WPQ7)
- Mycobacterium tuberculosis (strain CDC 1551 / Oshkosh): bioB (P9WPQ6)
- Mycobacterium tuberculosis (strain F11): bioB (A5WMR0)
- Mycobacterium ulcerans (strain Agy99): bioB (A0PP05)
- Mycobacteroides abscessus (strain ATCC 19977 / DSM 44196 / CCUG 20993 / CIP 104536 / JCM 13569 / NCTC 13031 / TMC 1543 / L948) (Mycobacterium abscessus): bioB (B1MBZ3)
- Mycolicibacterium gilvum (strain PYR-GCK) (Mycobacterium gilvum (strain PYR-GCK)): bioB (A4T9L9)
- Mycolicibacterium paratuberculosis (strain ATCC BAA-968 / K-10) (Mycobacterium paratuberculosis): bioB (Q740Q9)
- Mycolicibacterium smegmatis (strain ATCC 700084 / mc(2)155) (Mycobacterium smegmatis): bioB (A0QX70)
- Mycolicibacterium vanbaalenii (strain DSM 7251 / JCM 13017 / BCRC 16820 / KCTC 9966 / NRRL B-24157 / PYR-1) (Mycobacterium vanbaalenii): bioB (A1T8V0)
- Myxococcus xanthus (strain DK1622): bioB (Q1DCV9)
- Natronomonas pharaonis (strain ATCC 35678 / DSM 2160 / CIP 103997 / JCM 8858 / NBRC 14720 / NCIMB 2260 / Gabara) (Halobacterium pharaonis): bioB (Q3INU3)
- Nautilia profundicola (strain ATCC BAA-1463 / DSM 18972 / AmH): bioB (B9L7E1)
- Neisseria gonorrhoeae (strain ATCC 700825 / FA 1090): bioB (Q5F8G2)
- Neisseria gonorrhoeae (strain NCCP11945): bioB (B4RLI6)
- Neisseria meningitidis serogroup A / serotype 4A (strain DSM 15465 / Z2491): bioB (A1IRY3)
- Neisseria meningitidis serogroup B (strain ATCC BAA-335 / MC58): bioB1 (Q9JRW7)
- Neisseria meningitidis serogroup C (strain 053442): bioB (A9LZ69)
- Neisseria meningitidis serogroup C / serotype 2a (strain ATCC 700532 / DSM 15464 / FAM18): bioB (A1KU01)
- Nitratidesulfovibrio vulgaris (strain ATCC 29579 / DSM 644 / CCUG 34227 / NCIMB 8303 / VKM B-1760 / Hildenborough) (Desulfovibrio vulgaris): bioB (Q728P5)
- Nitratidesulfovibrio vulgaris (strain DP4) (Desulfovibrio vulgaris): bioB (A1VB97)
- Nitratidesulfovibrio vulgaris (strain DSM 19637 / Miyazaki F) (Desulfovibrio vulgaris): bioB (B8DPP9)
- Nitratiruptor sp. (strain SB155-2): bioB (A6Q5K0)
- Nitrobacter hamburgensis (strain DSM 10229 / NCIMB 13809 / X14): bioB (Q1QRH1)
- Nitrobacter winogradskyi (strain ATCC 25391 / DSM 10237 / CIP 104748 / NCIMB 11846 / Nb-255): bioB (Q3SW30)
- Nitrosococcus oceani (strain ATCC 19707 / BCRC 17464 / JCM 30415 / NCIMB 11848 / C-107): bioB (Q3J9D5)
- Nitrosomonas europaea (strain ATCC 19718 / CIP 103999 / KCTC 2705 / NBRC 14298): bioB (Q82SL7)
- Nitrosomonas eutropha (strain DSM 101675 / C91 / Nm57): bioB (Q0AE72)
- Nitrosopumilus maritimus (strain SCM1): bioB (A9A5K6)
- Nitrosospira multiformis (strain ATCC 25196 / NCIMB 11849 / C 71): bioB (Q2Y9Y9)
- Nocardia farcinica (strain IFM 10152): bioB (Q5YYR3)
- Nocardioides sp. (strain ATCC BAA-499 / JS614): bioB (A1SM80)
- Nostoc punctiforme (strain ATCC 29133 / PCC 73102): bioB (B2J914)
- Nostoc sp. (strain PCC 7120 / SAG 25.82 / UTEX 2576): bioB (Q8YVQ3)
- Novosphingobium aromaticivorans (strain ATCC 700278 / DSM 12444 / CCUG 56034 / CIP 105152 / NBRC 16084 / F199): bioB (Q2GAF7)
- Oleidesulfovibrio alaskensis (strain ATCC BAA-1058 / DSM 17464 / G20) (Desulfovibrio alaskensis): bioB (Q30XZ5)
- Paenarthrobacter aurescens (strain TC1): bioB (A1R3R7)
- Parabacteroides distasonis (strain ATCC 8503 / DSM 20701 / CIP 104284 / JCM 5825 / NCTC 11152): bioB (A6LD84)
- Paraburkholderia phymatum (strain DSM 17167 / CIP 108236 / LMG 21445 / STM815) (Burkholderia phymatum): bioB (B2JKH4)
- Paraburkholderia phytofirmans (strain DSM 17436 / LMG 22146 / PsJN) (Burkholderia phytofirmans): bioB (B2SWS5)
- Paraburkholderia xenovorans (strain LB400): bioB (Q146K5)
- Paracidovorax citrulli (strain AAC00-1) (Acidovorax citrulli): bioB (A1TQ53)
- Paracoccus denitrificans (strain Pd 1222): bioB1 (A1B1Z0), bioB2 (A1B656)
- Parafrankia sp. (strain EAN1pec): bioB (A8L2N0)
- Paramagnetospirillum magneticum (strain ATCC 700264 / AMB-1) (Magnetospirillum magneticum): bioB (Q2W3L4)
- Parasynechococcus marenigrum (strain WH8102): bioB (Q7U7P8)
- Parvibaculum lavamentivorans (strain DS-1 / DSM 13023 / NCIMB 13966): bioB (A7HP26)
- Pasteurella multocida (strain Pm70): bioB (Q9CNP8)
- Pectobacterium atrosepticum (strain SCRI 1043 / ATCC BAA-672) (Erwinia carotovora subsp. atroseptica): bioB (Q6D3B9)
- Pelobacter propionicus (strain DSM 2379 / NBRC 103807 / OttBd1): bioB (A1AN77)
- Pelodictyon phaeoclathratiforme (strain DSM 5477 / BU-1): bioB (B4SGZ7)
- Pelotomaculum thermopropionicum (strain DSM 13744 / JCM 10971 / SI): bioB (A5D4Y6)
- Persephonella marina (strain DSM 14350 / EX-H1): bioB (C0QR28)
- Phenylobacterium zucineum (strain HLK1): bioB (B4RBP5)
- Photobacterium profundum (strain SS9): bioB (Q6LPR2)
- Photorhabdus laumondii subsp. laumondii (strain DSM 15139 / CIP 105565 / TT01) (Photorhabdus luminescens subsp. laumondii): bioB (Q7N6Q7)
- Picosynechococcus sp. (strain ATCC 27264 / PCC 7002 / PR-6) (Agmenellum quadruplicatum): bioB (B1XNE1)
- Polaromonas naphthalenivorans (strain CJ2): bioB (A1VUJ4)
- Polaromonas sp. (strain JS666 / ATCC BAA-500): bioB1 (Q12F39), bioB2 (Q12D73)
- Polynucleobacter asymbioticus (strain DSM 18221 / CIP 109841 / QLW-P1DMWA-1) (Polynucleobacter necessarius subsp. asymbioticus): bioB (A4SV63)
- Porphyromonas gingivalis (strain ATCC 33277 / DSM 20709 / CIP 103683 / JCM 12257 / NCTC 11834 / 2561): bioB (B2RH08)
- Porphyromonas gingivalis (strain ATCC BAA-308 / W83): bioB (Q7MT97)
- Prochlorococcus marinus (strain AS9601): bioB (A2BRS2)
- Prochlorococcus marinus (strain MIT 9211): bioB (A9BB12)
- Prochlorococcus marinus (strain MIT 9215): bioB (A8G5G3)
- Prochlorococcus marinus (strain MIT 9301): bioB (A3PDJ8)
- Prochlorococcus marinus (strain MIT 9303): bioB (A2C8D5)
- Prochlorococcus marinus (strain MIT 9312): bioB (Q31AD2)
- Prochlorococcus marinus (strain MIT 9313): bioB (Q7V6T8)
- Prochlorococcus marinus (strain MIT 9515): bioB (A2BX80)
- Prochlorococcus marinus (strain NATL1A): bioB (A2C3I4)
- Prochlorococcus marinus (strain NATL2A): bioB (Q46K32)
- Prochlorococcus marinus (strain SARG / CCMP1375 / SS120): bioB (Q7VBJ0)
- Prochlorococcus marinus subsp. pastoris (strain CCMP1986 / NIES-2087 / MED4): bioB (Q7V101)
- Prosthecochloris aestuarii (strain DSM 271 / SK 413): bioB (B4S690)
- Proteus mirabilis (strain HI4320): bioB (B4ESU3)
- Pseudarthrobacter chlorophenolicus (strain ATCC 700700 / DSM 12829 / CIP 107037 / JCM 12360 / KCTC 9906 / NCIMB 13794 / A6) (Arthrobacter chlorophenolicus): bioB (B8HDH4)
- Pseudescherichia vulneris (Escherichia vulneris): bioB (Q47862)
- Pseudoalteromonas atlantica (strain T6c / ATCC BAA-1087): bioB (Q15SR5)
- Pseudoalteromonas translucida (strain TAC 125): bioB (Q3IGS6)
- Pseudomonas aeruginosa (strain ATCC 15692 / DSM 22644 / CIP 104116 / JCM 14847 / LMG 12228 / 1C / PRS 101 / PAO1): bioB (Q9I618)
- Pseudomonas aeruginosa (strain LESB58): bioB (B7V485)
- Pseudomonas aeruginosa (strain UCBPP-PA14): bioB (Q02TR6)
- Pseudomonas entomophila (strain DSM 28517 / CCUG 61470 / CECT 7985 / L48): bioB (Q1I3N6)
- Pseudomonas fluorescens (strain ATCC BAA-477 / NRRL B-23932 / Pf-5): bioB (Q4K4T2)
- Pseudomonas fluorescens (strain Pf0-1): bioB (Q3K5P1)
- Pseudomonas paraeruginosa (strain DSM 24068 / PA7) (Pseudomonas aeruginosa (strain PA7)): bioB (A6UYW0)
- Pseudomonas putida (strain ATCC 47054 / DSM 6125 / CFBP 8728 / NCIMB 11950 / KT2440): bioB (Q88QX2)
- Pseudomonas putida (strain ATCC 700007 / DSM 6899 / JCM 31910 / BCRC 17059 / LMG 24140 / F1): bioB (A5VXF1)
- Pseudomonas putida (strain GB-1): bioB (B0KJ53)
- Pseudomonas putida (strain W619): bioB (B1JE55)
- Pseudomonas savastanoi pv. phaseolicola (strain 1448A / Race 6) (Pseudomonas syringae pv. phaseolicola (strain 1448A / Race 6)): bioB (Q48CS1)
- Pseudomonas syringae pv. syringae (strain B728a): bioB (Q4ZMA8)
- Pseudomonas syringae pv. tomato (strain ATCC BAA-871 / DC3000): bioB (Q88A98)
- Psychrobacter arcticus (strain DSM 17307 / VKM B-2377 / 273-4): bioB (Q4FQJ9)
- Psychrobacter cryohalolentis (strain ATCC BAA-1226 / DSM 17306 / VKM B-2378 / K5): bioB (Q1Q8S6)
- Psychrobacter sp. (strain PRwf-1): bioB (A5WHI6)
- Psychromonas ingrahamii (strain DSM 17664 / CCUG 51855 / 37): bioB (A1SW31)
- Ralstonia nicotianae (strain ATCC BAA-1114 / GMI1000) (Ralstonia solanacearum): bioB (Q8Y2R9)
- Ralstonia pickettii (strain 12J): bioB (B2UDA1)
- Renibacterium salmoninarum (strain ATCC 33209 / DSM 20767 / JCM 11484 / NBRC 15589 / NCIMB 2235): bioB (A9WL37)
- Rhizobium rhizogenes (strain K84 / ATCC BAA-868) (Agrobacterium radiobacter): bioB (B9J9I5)
- Rhizorhabdus wittichii (strain DSM 6014 / CCUG 31198 / JCM 15750 / NBRC 105917 / EY 4224 / RW1) (Sphingomonas wittichii): bioB (A5VAC6)
- Rhodococcus jostii (strain RHA1): bioB (Q0SHW6)
- Rhodopirellula baltica (strain DSM 10527 / NCIMB 13988 / SH1): bioB (Q7UF84)
- Rhodopseudomonas palustris (strain ATCC BAA-98 / CGA009): bioB (Q6N859)
- Rhodopseudomonas palustris (strain BisA53): bioB (Q07PI4)
- Rhodopseudomonas palustris (strain BisB18): bioB (Q212A8)
- Rhodopseudomonas palustris (strain BisB5): bioB (Q138Z3)
- Rhodopseudomonas palustris (strain HaA2): bioB (Q2IUT3)
- Rhodopseudomonas palustris (strain TIE-1): bioB (B3QCX3)
- Rickettsia felis (strain ATCC VR-1525 / URRWXCal2) (Rickettsia azadi): bioB (Q4UM45)
- Rippkaea orientalis (strain PCC 8801 / RF-1) (Cyanothece sp. (strain PCC 8801)): bioB (B7K1U3)
- Ruegeria pomeroyi (strain ATCC 700808 / DSM 15171 / DSS-3) (Silicibacter pomeroyi): bioB (Q5LN74)
- Ruthia magnifica subsp. Calyptogena magnifica: bioB (A1AWE7)
- Saccharomyces cerevisiae (strain ATCC 204508 / S288c) (Baker's yeast): BIO2 (P32451)
- Saccharophagus degradans (strain 2-40 / ATCC 43961 / DSM 17024): bioB (Q21FY3)
- Saccharopolyspora erythraea (strain ATCC 11635 / DSM 40517 / JCM 4748 / NBRC 13426 / NCIMB 8594 / NRRL 2338): bioB (A4FIS6)
- Salinibacter ruber (strain DSM 13855 / M31): bioB (Q2S4I8)
- Salinispora arenicola (strain CNS-205): bioB (A8LUR1)
- Salinispora tropica (strain ATCC BAA-916 / DSM 44818 / JCM 13857 / NBRC 105044 / CNB-440): bioB (A4X585)
- Salmonella agona (strain SL483): bioB (B5F072)
- Salmonella arizonae (strain ATCC BAA-731 / CDC346-86 / RSK2980): bioB (A9MJE6)
- Salmonella choleraesuis (strain SC-B67): bioB (Q57RG3)
- Salmonella dublin (strain CT_02021853): bioB (B5FP61)
- Salmonella enteritidis PT4 (strain P125109): bioB (B5QX65)
- Salmonella gallinarum (strain 287/91 / NCTC 13346): bioB (B5R761)
- Salmonella heidelberg (strain SL476): bioB (B4TC48)
- Salmonella newport (strain SL254): bioB (B4SZJ7)
- Salmonella paratyphi A (strain AKU_12601): bioB (B5BC31)
- Salmonella paratyphi A (strain ATCC 9150 / SARB42): bioB (Q5PG48)
- Salmonella paratyphi B (strain ATCC BAA-1250 / SPB7): bioB (A9MTI8)
- Salmonella paratyphi C (strain RKS4594): bioB (C0PWY2)
- Salmonella schwarzengrund (strain CVM19633): bioB (B4TQT9)
- Salmonella typhi: bioB (Q8Z893)
- Salmonella typhimurium (strain LT2 / SGSC1412 / ATCC 700720): bioB (P12678)
- Schizosaccharomyces pombe (strain 972 / ATCC 24843) (Fission yeast): bio2 (O59778)
- Serratia marcescens: bioB (P36569)
- Serratia proteamaculans (strain 568): bioB (A8GBC5)
- Shewanella amazonensis (strain ATCC BAA-1098 / SB2B): bioB (A1S5I9)
- Shewanella baltica (strain OS155 / ATCC BAA-1091): bioB (A3D3F2)
- Shewanella baltica (strain OS185): bioB (A6WM55)
- Shewanella baltica (strain OS195): bioB (A9KY60)
- Shewanella baltica (strain OS223): bioB (B8EAJ2)
- Shewanella denitrificans (strain OS217 / ATCC BAA-1090 / DSM 15013): bioB (Q12NN4)
- Shewanella frigidimarina (strain NCIMB 400): bioB (Q084I8)
- Shewanella halifaxensis (strain HAW-EB4): bioB (B0TJN8)
- Shewanella loihica (strain ATCC BAA-1088 / PV-4): bioB (A3QDN8)
- Shewanella oneidensis (strain ATCC 700550 / JCM 31522 / CIP 106686 / LMG 19005 / NCIMB 14063 / MR-1): bioB (Q8EDK6)
- Shewanella pealeana (strain ATCC 700345 / ANG-SQ1): bioB (A8H3I7)
- Shewanella piezotolerans (strain WP3 / JCM 13877): bioB (B8CQY2)
- Shewanella putrefaciens (strain CN-32 / ATCC BAA-453): bioB (A4Y7Y3)
- Shewanella sediminis (strain HAW-EB3): bioB (A8FX10)
- Shewanella sp. (strain ANA-3): bioB (A0KY79)
- Shewanella sp. (strain MR-4): bioB (Q0HHN7)
- Shewanella sp. (strain MR-7): bioB (Q0HTY9)
- Shewanella sp. (strain W3-18-1): bioB (A1RIK5)
- Shewanella woodyi (strain ATCC 51908 / MS32): bioB (B1KPJ7)
- Shigella boydii serotype 18 (strain CDC 3083-94 / BS512): bioB (B2TVF5)
- Shigella boydii serotype 4 (strain Sb227): bioB (Q324B7)
- Shigella dysenteriae serotype 1 (strain Sd197): bioB (Q32I44)
- Shigella flexneri: bioB (Q83S46)
- Shigella flexneri serotype 5b (strain 8401): bioB (Q0T6I5)
- Shigella sonnei (strain Ss046): bioB (Q3Z409)
- Sodalis glossinidius (strain morsitans): bioB (Q2NUJ7)
- Sorangium cellulosum (strain So ce56) (Polyangium cellulosum (strain So ce56)): bioB (A9EXH2)
- Sphingopyxis alaskensis (strain DSM 13593 / LMG 18877 / RB2256) (Sphingomonas alaskensis): bioB (Q1GTT5)
- Staphylococcus aureus (strain COL): bioB (Q5HDC9)
- Staphylococcus aureus (strain JH1): bioB (A6U4F5)
- Staphylococcus aureus (strain JH9): bioB (A5IVK5)
- Staphylococcus aureus (strain MRSA252): bioB (Q6GE08)
- Staphylococcus aureus (strain MSSA476): bioB (Q6G6P6)
- Staphylococcus aureus (strain MW2): bioB (Q7A018)
- Staphylococcus aureus (strain Mu3 / ATCC 700698): bioB (A7X669)
- Staphylococcus aureus (strain Mu50 / ATCC 700699): bioB (Q99RK7)
- Staphylococcus aureus (strain N315): bioB (Q7A3R9)
- Staphylococcus aureus (strain NCTC 8325 / PS 47): bioB (Q2FVJ7)
- Staphylococcus aureus (strain Newman): bioB (A6QJR4)
- Staphylococcus aureus (strain USA300 / TCH1516): bioB (A8YYH5)
- Staphylococcus aureus (strain USA300): bioB (Q2FE72)
- Staphylococcus aureus (strain bovine RF122 / ET3-1): bioB (Q2YVY6)
- Staphylococcus carnosus (strain TM300): bioB (B9DKN5)
- Staphylococcus epidermidis (strain ATCC 12228 / FDA PCI 1200): bioB (Q8CQB3)
- Staphylococcus epidermidis (strain ATCC 35984 / DSM 28319 / BCRC 17069 / CCUG 31568 / BM 3577 / RP62A): bioB (Q5HKJ7)
- Staphylococcus haemolyticus (strain JCSC1435): bioB (Q4L9U7)
- Stenotrophomonas maltophilia (strain K279a): bioB (B2FLM4)
- Stenotrophomonas maltophilia (strain R551-3): bioB (B4SM81)
- Streptococcus agalactiae serotype III (strain NEM316): bioB (Q8E6Q1)
- Streptococcus agalactiae serotype Ia (strain ATCC 27591 / A909 / CDC SS700): bioB (Q3K2Q5)
- Streptococcus agalactiae serotype V (strain ATCC BAA-611 / 2603 V/R): bioB (Q8E197)
- Streptomyces avermitilis (strain ATCC 31267 / DSM 46492 / JCM 5070 / NBRC 14893 / NCIMB 12804 / NRRL 8165 / MA-4680): bioB (Q826T2)
- Streptomyces coelicolor (strain ATCC BAA-471 / A3(2) / M145): bioB (Q9FCC3)
- Streptomyces griseus subsp. griseus (strain JCM 4626 / CBS 651.72 / NBRC 13350 / KCC S-0626 / ISP 5235): bioB (B1W5F4)
- Stutzerimonas stutzeri (strain A1501) (Pseudomonas stutzeri): bioB (A4VR88)
- Sulfurihydrogenibium sp. (strain YO3AOP1): bioB (B2V8G9)
- Sulfurimonas denitrificans (strain ATCC 33889 / DSM 1251) (Thiomicrospira denitrificans (strain ATCC 33889 / DSM 1251)): bioB (Q30U81)
- Sulfurovum sp. (strain NBC37-1): bioB (A6Q6D8)
- Synechococcus elongatus (strain ATCC 33912 / PCC 7942 / FACHB-805) (Anacystis nidulans R2): bioB (Q31R68)
- Synechococcus sp. (strain ATCC 27144 / PCC 6301 / SAUG 1402/1) (Anacystis nidulans): bioB (Q5N332)
- Synechococcus sp. (strain CC9311): bioB (Q0IBC8)
- Synechococcus sp. (strain CC9605): bioB (Q3AJ51)
- Synechococcus sp. (strain CC9902): bioB (Q3AX82)
- Synechococcus sp. (strain JA-3-3Ab) (Cyanobacteria bacterium Yellowstone A-Prime): bioB (Q2JRI4)
- Synechococcus sp. (strain RCC307): bioB (A5GS37)
- Synechococcus sp. (strain WH7803): bioB (A5GLZ1)
- Synechocystis sp. (strain ATCC 27184 / PCC 6803 / Kazusa): bioB (P73538)
- Syntrophobacter fumaroxidans (strain DSM 10017 / MPOB): bioB (A0LJA8)
- Syntrophotalea carbinolica (strain DSM 2380 / NBRC 103641 / GraBd1) (Pelobacter carbinolicus): bioB (Q3A4K3)
- Syntrophus aciditrophicus (strain SB): bioB (Q2LY09)
- Thermodesulfovibrio yellowstonii (strain ATCC 51303 / DSM 11347 / YP87): bioB (B5YK85)
- Thermosynechococcus vestitus (strain NIES-2133 / IAM M-273 / BP-1): bioB (Q8DL38)
- Thermotoga neapolitana (strain ATCC 49049 / DSM 4359 / NBRC 107923 / NS-E): bioB (B9KBR9)
- Thermotoga petrophila (strain ATCC BAA-488 / DSM 13995 / JCM 10881 / RKU-1): bioB (A5IK57)
- Thermus thermophilus (strain ATCC 27634 / DSM 579 / HB8): bioB (Q5SKN6)
- Thermus thermophilus (strain ATCC BAA-163 / DSM 7039 / HB27): bioB (Q72L21)
- Thioalkalivibrio sulfidiphilus (strain HL-EbGR7): bioB (B8GTH4)
- Thiobacillus denitrificans (strain ATCC 25259 / T1): bioB (Q3SLY0)
- Trichlorobacter lovleyi (strain ATCC BAA-1151 / DSM 17278 / SZ) (Geobacter lovleyi): bioB (B3E599)
- Trichodesmium erythraeum (strain IMS101): bioB (Q10YQ3)
- Trichormus variabilis (strain ATCC 29413 / PCC 7937) (Anabaena variabilis): bioB (Q3M4U9)
- Vesicomyosocius okutanii subsp. Calyptogena okutanii (strain HA): bioB (A5CWW0)
- Vibrio atlanticus (strain LGP32) (Vibrio splendidus (strain Mel32)): bioB (B7VH16)
- Vibrio campbellii (strain ATCC BAA-1116): bioB (A7MX36)
- Vibrio cholerae serotype O1 (strain ATCC 39315 / El Tor Inaba N16961): bioB (Q9KSZ4)
- Vibrio cholerae serotype O1 (strain ATCC 39541 / Classical Ogawa 395 / O395): bioB (A5F2H3)
- Vibrio parahaemolyticus serotype O3:K6 (strain RIMD 2210633): bioB (Q87QN6)
- Vibrio vulnificus (strain CMCP6): bioB (Q8D8M9)
- Vibrio vulnificus (strain YJ016): bioB (Q7MLV0)
- Wigglesworthia glossinidia brevipalpis: bioB (Q8D2A1)
- Wolinella succinogenes (strain ATCC 29543 / DSM 1740 / CCUG 13145 / JCM 31913 / LMG 7466 / NCTC 11488 / FDC 602W) (Vibrio succinogenes): bioB (Q7M8P7)
- Xanthobacter versatilis: bioB (A7IEC3)
- Xanthomonas campestris pv. campestris (strain 8004): bioB (Q4UZN8)
- Xanthomonas campestris pv. campestris (strain ATCC 33913 / DSM 3586 / NCPPB 528 / LMG 568 / P 25): bioB (Q8PDF0)
- Xanthomonas campestris pv. campestris (strain B100): bioB (B0RMR2)
- Xanthomonas citri pv. citri (strain 306): bioB (Q8PQD7)
- Xanthomonas euvesicatoria pv. vesicatoria (strain 85-10) (Xanthomonas campestris pv. vesicatoria): bioB (Q3BYM9)
- Xanthomonas oryzae pv. oryzae (strain KACC10331 / KXO85): bioB (Q5H5R1)
- Xanthomonas oryzae pv. oryzae (strain MAFF 311018): bioB (Q2P8F3)
- Xanthomonas oryzae pv. oryzae (strain PXO99A): bioB (B2SS67)
- Xylella fastidiosa (strain 9a5c): bioB (Q9PH80)
- Xylella fastidiosa (strain M12): bioB (B0U2A0)
- Xylella fastidiosa (strain M23): bioB (B2I672)
- Xylella fastidiosa (strain Temecula1 / ATCC 700964): bioB (Q87F85)
- Yersinia enterocolitica serotype O:8 / biotype 1B (strain NCTC 13174 / 8081): bioB (A1JS69)
- Yersinia pestis: bioB (Q7CH65)
- Yersinia pestis (strain Pestoides F): bioB (A4TNQ6)
- Yersinia pestis bv. Antiqua (strain Angola): bioB (A9R3C8)
- Yersinia pestis bv. Antiqua (strain Antiqua): bioB (Q1C947)
- Yersinia pestis bv. Antiqua (strain Nepal516): bioB (Q1CFQ3)
- Yersinia pseudotuberculosis serotype I (strain IP32953): bioB (Q66D67)
- Yersinia pseudotuberculosis serotype IB (strain PB1/+): bioB (B2K8T0)
- Yersinia pseudotuberculosis serotype O:1b (strain IP 31758): bioB (A7FKM9)
- Yersinia pseudotuberculosis serotype O:3 (strain YPIII): bioB (B1JSS4)
- Zymomonas mobilis subsp. mobilis (strain ATCC 31821 / ZM4 / CP4): bioB (Q5NRD6)

This is EC 2.8.1.6, biotin synthase.
Class: Transferases (EC 2.-.-.-) > Transferring sulfur-containing groups (EC 2.8.-.-) > Sulfurtransferases (EC 2.8.1.-)
Comments:
- The enzyme binds a [4Fe-4S] and a [2Fe-2S] cluster.
- In every reaction cycle, the enzyme consumes two molecules of AdoMet, each producing 5'-deoxyadenosine and 4,5-secobiotin.
- Reaction with another equivalent of AdoMet results in abstraction of the C6 methylene pro-S hydrogen atom from 4,5-secobiotin, and the resulting carbon radical is quenched via formation of an intramolecular C-S bond, thus closing the biotin thiophane ring.
- The sulfur donor is believed to be the [2Fe-2S] cluster, which is sacrificed in the process, so that in vitro the reaction is a single turnover.
- In vivo, the [2Fe-2S] cluster can be reassembled by the Isc or Suf iron-sulfur cluster assembly systems, to allow further catalysis. (part 2 of 2)
